MNXR97121: DAGK hs 18 0 18 2

Reaction: Dag hs 18 0 18 2 (MNXM146137) + ATP (MNXM3) = Pa hs 18 0 18 2 (MNXM147254) + ADP (MNXM40333)
Not balanced or not checked.
Compounds:
- Dag hs 18 0 18 2 (MNXM146137; biggM:dag_hs_18_0_18_2)
- ATP (MNXM3; chebi:30616), C10H12N5O13P3, charge -4, SMILES NC1=NC=NC2=C1N=CN2[C@@H]1O[C@H](COP(=O)([O-])OP(=O)([O-])OP(=O)([O-])[O-])[C@@H](O)[C@H]1O
- Pa hs 18 0 18 2 (MNXM147254; biggM:pa_hs_18_0_18_2)
- ADP (MNXM40333; chebi:456216), C10H12N5O10P2, charge -3, SMILES NC1=NC=NC2=C1N=CN2[C@@H]1O[C@H](COP(=O)([O-])OP(=O)([O-])[O-])[C@@H](O)[C@H]1O

The same reaction in each source database:
- BiGG DAGK_hs_18_0_18_2 (DAGK hs 18 0 18 2): ATP C10H12N5O13P3 + Dag hs 18 0 18 2[c] = ADP C10H12N5O10P2 + H+ + Pa hs 18 0 18 2[c]
